Pathway figure: Developmental processes that are controlled by auxin and its potential impacts on seed size and weight
Paper: Into the Seed: Auxin Controls Seed Development and Grain Yield. Jinshan Cao, et al. Int J Mol Sci. 2020 Mar;21(5):1662. PMC7084539, F1

Caption: The developmental processes that are controlled by auxin and its potential impacts on seed size and weight. Active auxin, influenced by auxin biosynthesis, oxidation, conjugation, and transport, initiates auxin signaling pathway, in turn, which also have a potential feedback loop for maintaining the fine cellular auxin concentration. In both monocotyledon and dicotyledon plants, auxin has been found to be involved in regulating the development of embryo, endosperm and seed coat, which have the potential role in determining the seed size and seed weight of plants. Recent studies have confirmed that silique development also has the impact on seed development.
